MNXR184437: reaction in the MetaNetX namespace

Reaction: prochaetoglobosin I + 2 Reduced flavin + 2 O2 = cytoglobosin D + 2 Flavin + 2 H2O
Not balanced or not checked.
Compounds:
- prochaetoglobosin I (MNXM1100645; metacycM:CPD-17428), C32H38N2O2, charge 0, SMILES CC1=C[C@@H]2/C=C/C[C@H](C)/C=C(\C)CC/C=C/C(=O)[C@]23C(=O)N[C@@H](CC2=CNC4=CC=CC=C24)[C@@H]3[C@@H]1C
- Reduced flavin (MNXM728242; seedM:cpd21035), C12H11N4O2*, charge 0, SMILES [*]N1C2=CC(C)=C(C)C=C2NC2C(=O)NC(=O)N=C21
- O2 (MNXM735438; chebi:15379), O2, charge 0, SMILES O=O
- cytoglobosin D (MNXM1100892; metacycM:CPD-17429), C32H38N2O4, charge 0, SMILES CC1=C[C@@H]2/C=C/C[C@H](C)/C=C(\C)[C@@H](O)[C@@H](O)/C=C/C(=O)[C@]23C(=O)N[C@@H](CC2=CNC4=CC=CC=C24)[C@@H]3[C@@H]1C
- Flavin (MNXM729101; seedM:cpd11630), C12H9N4O2*, charge 0, SMILES [*]N1C2=CC(C)=C(C)C=C2N=C2C(=O)NC(=O)N=C21
- H2O (WATER; mnx:WATER), H2O, charge 0, SMILES [H]O[H]

The same reaction in each source database:
- ModelSEED rxn42132: 2 O2 + 2 Reduced flavin + prochaetoglobosin I = 2 H2O + 2 H+ + 2 Flavin + cytoglobosin D
